Enzyme: N2-acetyl-L-2,4-diaminobutanoate deacetylase
EC 3.5.1.125
Class: Hydrolases > Acting on carbon-nitrogen bonds, other than peptide bonds > In linear amides
Systematic name: (2S)-2-acetamido-4-aminobutanoate amidohydrolase
Also called: doeB (gene name)

Reaction:
  (2S)-2-acetamido-4-aminobutanoate + H2O = L-2,4-diaminobutanoate + acetate

Reactions in KEGG:
  (2S,3S)-2-Acetamido-3-hydroxy-4-aminobutyrate + H2O <=> 4-Amino-L-allothreonine + Acetate (R13639)
  N(alpha)-Acetyl-L-2,4-diaminobutyrate + H2O <=> L-2,4-Diaminobutanoate + Acetate (R09801)

Substrates:
  (2S)-2-acetamido-4-aminobutanoate; H2O

Products:
  L-2,4-diaminobutanoate; acetate

Pathways:
  Glycine, serine and threonine metabolism (map00260)
  Metabolic pathways (map01100)
  Microbial metabolism in diverse environments (map01120)

Comment:
  The enzyme, found in bacteria, has no activity with (2S)-4-acetamido-2-aminobutanoate (cf. EC 3.5.4.44, ectoine hydrolase).

Orthologs:
  N2-acetyl-L-2,4-diaminobutanoate deacetylase (doeB, K15784)

History:
  EC 3.5.1.125 created 2017

References:
  Schwibbert K et al. A blueprint of ectoine metabolism from the genome of the industrial producer Halomonas elongata DSM 2581 T. Environ Microbiol 13:1973-94 (2011) PMID:20849449
